ATP-binding cassette, subfamily B, putative efflux pump
KEGG ortholog K24708
EC: 7.6.2.-

Functional classification:
* KEGG Orthology (KO) > Brite Hierarchies > Protein families: signaling and cellular processes > Transporters
* Transporters > ABC transporters, eukaryotic type > ABCB (MDR/TAP) subfamily > ABCB-BAC subgroup

Genes in model organisms:
* Bacillus subtilis subsp. subtilis 168: ygaD

Cross-references:
* COG: COG1132
* TC: 3.A.1.106.2

References:
* Dawson RJ and Locher KP. Structure of a bacterial multidrug ABC transporter. Nature 443:180-5 (2006) doi:10.1038/nature05155
